*Valine, leucine, and isoleucine biosynthesis in an unnamed organism
Subsystem of  (BioModels MODEL2408040003), a genome-scale metabolic model of an unnamed organism. It holds 3 reactions and 3 genes.

reaction | equation | compartment | EC | gene rule | PMID
Isoleucyl-tRNA synthetase | ATP + L_Isoleucine + tRNA_Ile => AMP + Diphosphate + L Isoleucyl tRNA Ile | cytosol | 6.1.1.5 | LdBPK_365870 | -
Leucyl-tRNA synthetase | ATP + L_Leucine + tRNA_Leu => AMP + Diphosphate + L Leucyl tRNA Leu | cytosol | 6.1.1.4 | LdBPK_131000 | -
Valyl-tRNA synthetase | ATP + L_Valine + tRNA_Val => AMP + Diphosphate + L Valyl tRNA Val | cytosol | 6.1.1.9 | LdBPK_303170 | -

Genes: LdBPK_365870, LdBPK_131000, LdBPK_303170